Left side:
- benzoate: CHEBI:16150; formula C7H5O2, charge -1; SMILES O=C([O-])c1ccccc1
- NADPH [NADPH(4−)]: CHEBI:57783; formula C21H26N7O17P3, charge -4; SMILES NC(=O)C1=CN([C@@H]2O[C@H](COP(=O)([O-])OP(=O)([O-])OC[C@H]3O[C@@H](n4cnc5c(N)ncnc54)[C@H](OP(=O)([O-])[O-])[C@@H]3O)[C@@H](O)[C@H]2O)C=CC1
- ATP [ATP(4−)]: CHEBI:30616; formula C10H12N5O13P3, charge -4; SMILES Nc1ncnc2c1ncn2[C@@H]1O[C@H](COP(=O)([O-])OP(=O)([O-])OP(=O)([O-])[O-])[C@@H](O)[C@H]1O
- H(+) [hydron]: CHEBI:15378; formula H, charge 1; SMILES [H+]
Right side:
- benzaldehyde: CHEBI:17169; formula C7H6O, charge 0; SMILES O=Cc1ccccc1
- AMP [adenosine 5'-monophosphate(2−)]: CHEBI:456215; formula C10H12N5O7P, charge -2; SMILES Nc1ncnc2c1ncn2[C@@H]1O[C@H](COP(=O)([O-])[O-])[C@@H](O)[C@H]1O
- diphosphate [diphosphate(3−)]: CHEBI:33019; formula HO7P2, charge -3; SMILES O=P([O-])([O-])OP(=O)([O-])O
- NADP(+) [NADP(3−)]: CHEBI:58349; formula C21H25N7O17P3, charge -3; SMILES NC(=O)c1ccc[n+]([C@@H]2O[C@H](COP(=O)([O-])OP(=O)([O-])OC[C@H]3O[C@@H](n4cnc5c(N)ncnc54)[C@H](OP(=O)([O-])[O-])[C@@H]3O)[C@@H](O)[C@H]2O)c1
Reaction SMILES (left to right): O=C([O-])C1=CC=CC=C1.NC1=NC=NC2=C1N=CN2[C@@H]1O[C@H](COP(=O)([O-])OP(=O)([O-])OP(=O)([O-])[O-])[C@@H](O)[C@H]1O.NC(=O)C1=CN([C@@H]2O[C@H](COP(=O)([O-])OP(=O)([O-])OC[C@H]3O[C@@H](N4C=NC5=C4N=CN=C5N)[C@H](OP(=O)([O-])[O-])[C@@H]3O)[C@@H](O)[C@H]2O)C=CC1.[H+]>>[H]C(=O)C1=CC=CC=C1.NC1=NC=NC2=C1N=CN2[C@@H]1O[C@H](COP(=O)([O-])[O-])[C@@H](O)[C@H]1O.O=P([O-])([O-])OP(=O)([O-])O.NC(=O)C1=CC=C[N+]([C@@H]2O[C@H](COP(=O)([O-])OP(=O)([O-])OC[C@H]3O[C@@H](N4C=NC5=C4N=CN=C5N)[C@H](OP(=O)([O-])[O-])[C@@H]3O)[C@@H](O)[C@H]2O)=C1
Status: approved, chemically balanced.

Enzymes curated in Swiss-Prot (1 proteins, 1 organisms):
- Neurospora crassa (strain ATCC 24698 / 74-OR23-1A / CBS 708.71 / DSM 1257 / FGSC 987): NCU05000, Carboxylic acid reductase (Q7RW48; physiological direction left-to-right; experimental; PMID:27917101)

Literature: PMID:11946054, PMID:27917101

These participants make up RHEA:68868: benzoate + NADPH + ATP + H(+) = benzaldehyde + AMP + diphosphate + NADP(+)
Gene Ontology function: GO:0047683 aryl-aldehyde dehydrogenase (NADP+) activity
Cross-references: MetaCyc RXN-19913
Specific form of: an aromatic aldehyde + AMP + diphosphate + NADP(+) = an aromatic carboxylate + NADPH + ATP + H(+) (RHEA:19229)
